D-alanine biosynthesis in Lacticaseibacillus paracasei (strain ATCC 334 / BCRC 17002 / CCUG 31169 / CIP 107868 / KCTC 3260 / NRRL B-441) (Lactobacillus paracasei)

Class: Amino-acid biosynthesis

Sub-pathway: D-alanine from L-alanine
Step 1 of 1: Alanine racemase, gene alr (LSEI_2560), UniProt Q034T9, EC 5.1.1.1
  L-alanine = D-alanine [RHEA:20249]
  Cofactors: pyridoxal 5'-phosphate
  Evidence for the pathway: by sequence model
